Reaction: H2O2 + 2 Phenol <-> 2 H2O + 2 Phenoxy radical (SABIO-RK)

Armoracia rusticana: peroxidase (EC 1.11.1.7). Source: Differential substrate behaviour of phenol and aniline derivatives during oxidation by horseradish peroxidase: kinetic evidence for a two-step mechanism (PMID 15158733).
  - H2O2 + Phenol => Phenoxy radical + H2O; rate law Ping Pong Uni-Uni Bi-Bi; pH 7; rate const. 733 ± 92 s^-1, kcat 548 ± 44 s^-1, Km(H2O2) 3.224e-05 ± 3.71e-06 M, rate const. 2.76e+06 ± 3e+05 M^-1 s^-1, rate const. 2.5e+05 ± 1.7e+04 M^-1 s^-1, concentration(unknown compound) 4e-10 to 1e-09 M, Km(Phenol) 0.00219 ± 0.00023 M